EC 2.1.1.137: arsenite methyltransferase

Reaction catalysed:
- arsenic triglutathione + [thioredoxin]-dithiol + S-adenosyl-L-methionine + 2 H2O = methylarsonous acid + [thioredoxin]-disulfide + 3 glutathione + S-adenosyl-L-homocysteine + H(+)
- arsenic triglutathione + 2 [thioredoxin]-dithiol + 2 S-adenosyl-L-methionine + H2O = dimethylarsinous acid + 2 [thioredoxin]-disulfide + 3 glutathione + 2 S-adenosyl-L-homocysteine + 2 H(+)
- arsenic triglutathione + 3 [thioredoxin]-dithiol + 3 S-adenosyl-L-methionine = trimethylarsine + 3 [thioredoxin]-disulfide + 3 glutathione + 3 S-adenosyl-L-homocysteine + 3 H(+)
Other names: methylarsonite methyltransferase
Comments:
- An enzyme responsible for synthesis of trivalent methylarsenical antibiotics in microbes or detoxification of inorganic arsenous acid in animals.
- The in vivo substrate is arsenic triglutathione or similar thiol (depending on the organism), from which the arsenic is transferred to the enzyme forming bonds with the thiol groups of three cysteine residues via a disulfide bond cascade pathway.
- Most of the substrates undergo two methylations and are converted to dimethylarsinous acid.
- However, a small fraction are released earlier as methylarsonous acid, and a smaller amount proceeds via a third methylation, resulting in the volatile product trimethylarsane.
- Methylation involves temporary oxidation to arsenic(V) valency, followed by reduction back to arsenic(III) valency using electrons provided by thioredoxin or a similar reduction system.
- The arsenic(III) products are quickly oxidized in the presence of oxygen to the corresponding arsenic(V) species.
Class: Transferases (EC 2.-.-.-) > Transferring one-carbon groups (EC 2.1.-.-) > Methyltransferases (EC 2.1.1.-)
Rhea reactions: arsenic triglutathione + 3 [thioredoxin]-dithiol + 3 S-adenosyl-L-methionine = trimethylarsine + 3 [thioredoxin]-disulfide + 3 glutathione + 3 S-adenosyl-L-homocysteine + 3 H(+) (RHEA:69432); arsenic triglutathione + [thioredoxin]-dithiol + S-adenosyl-L-methionine + 2 H2O = methylarsonous acid + [thioredoxin]-disulfide + 3 glutathione + S-adenosyl-L-homocysteine + H(+) (RHEA:69460); arsenic triglutathione + 2 [thioredoxin]-dithiol + 2 S-adenosyl-L-methionine + H2O = dimethylarsinous acid + 2 [thioredoxin]-disulfide + 3 glutathione + 2 S-adenosyl-L-homocysteine + 2 H(+) (RHEA:69464)

Swiss-Prot proteins (8 in 8 organisms):
- Aquipseudomonas alcaligenes (strain ATCC 14909 / DSM 50342 / CCUG 1425 / JCM 20561 / NBRC 14159 / NCIMB 9945 / NCTC 10367 / 1577) (Pseudomonas alcaligenes): arsM (U2ZU49)
- Clostridium sp: arsM (A0A0D3MJQ5)
- Halobacterium salinarum (strain ATCC 700922 / JCM 11081 / NRC-1) (Halobacterium halobium): arsM (O52025)
- Homo sapiens (Human): AS3MT (Q9HBK9)
- Methanosarcina acetivorans (strain ATCC 35395 / DSM 2834 / JCM 12185 / C2A): arsM (Q8TJK1)
- Mus musculus (Mouse): As3mt (Q91WU5)
- Rattus norvegicus (Rat): As3mt (Q8VHT6)
- Rhodopseudomonas palustris (strain ATCC BAA-98 / CGA009): arsM (Q6N3Y0)
